Organism: Homo sapiens
Source: CollecTRI2
Regulator class: transcription cofactor
Content: signed links from curated resources and from text mining of abstracts (ExTRI2); counts in brackets are statements of an increase or a decrease

Repressed targets (2):
- CDKN1A (cyclin dependent kinase inhibitor 1A): ExTRI2; PMID 14612439
- CDKN2B (cyclin dependent kinase inhibitor 2B): ExTRI2; PMID 14612439

Regulator: EID2 (EP300 interacting inhibitor of differentiation 2)
